Organism: Salmo salar (Atlantic salmon)

Sub-pathway: AMP from IMP
Step 1 of 2: Adenylosuccinate synthetase isozyme 1 A, gene adss1a, UniProt B5X2Z0, EC 6.3.4.4
  IMP + L-aspartate + GTP = N(6)-(1,2-dicarboxyethyl)-AMP + GDP + phosphate + 2 H(+) [RHEA:15753]
  Cofactors: Mg(2+)
  Location: Cytoplasm
  Function: Component of the purine nucleotide cycle (PNC), which interconverts IMP and AMP to regulate the nucleotide levels in various tissues, and which contributes to glycolysis and ammoniagenesis. Catalyzes the first committed step in the biosynthesis of AMP from IMP (By similarity).
  Evidence for the pathway: by sequence model
Step 1 of 2: Adenylosuccinate synthetase isozyme 1 B, gene adss1b, UniProt B5DGM3, EC 6.3.4.4
  IMP + L-aspartate + GTP = N(6)-(1,2-dicarboxyethyl)-AMP + GDP + phosphate + 2 H(+) [RHEA:15753]
  Cofactors: Mg(2+)
  Location: Cytoplasm
  Evidence for the pathway: by sequence model
Step 1 of 2: Adenylosuccinate synthetase isozyme 1 C, gene adss1c, UniProt B5DGM4, EC 6.3.4.4
  IMP + L-aspartate + GTP = N(6)-(1,2-dicarboxyethyl)-AMP + GDP + phosphate + 2 H(+) [RHEA:15753]
  Cofactors: Mg(2+)
  Location: Cytoplasm
  Function: Component of the purine nucleotide cycle (PNC), which interconverts IMP and AMP to regulate the nucleotide levels in various tissues, and which contributes to glycolysis and ammoniagenesis. Catalyzes the first committed step in the biosynthesis of AMP from IMP (By similarity).
  Evidence for the pathway: by sequence model

Pathway: AMP biosynthesis via de novo pathway (purine metabolism) in Salmo salar (Atlantic salmon).
